Transcriptomic analysis of HBCs reveals that the Notch pathway is differentially regulated during activation from dormancy
Notch1 maintains dormancy of olfactory horizontal basal cells, a reserve neural stem cell. Daniel B. Herrick, et al. Proc Natl Acad Sci U S A. 2017 Jul 11;114(28):E5589-E5598. PMC5514720, F2

Transcriptomic analysis of HBCs reveals that the Notch pathway is differentially regulated during activation from dormancy. Ingenuity Pathway Analysis diagram showing that a large number of canonical Notch signaling members are significantly down-regulated 18-h postinjury.

Text mining of the figure suggests these Homo sapiens genes: DLL1, JAG2, NOTCH3, NOTCH2, DLL3, NOTCH1, NOTCH4, DLL4, NUMB, NUMBL, MAG
